rem1 (ZFIN:ZDB-GENE-040317-1)
GO-CAM causal activity model. Organism: Danio rerio.

Annotated activities:
- rem1 has calcium channel regulator activity [direct assay: PMID 24992013]